RHEA:38607: 2'-phospho-cyclic ADP-ribose + nicotinate = NAADP(+)

Left side:
- 2'-phospho-cyclic ADP-ribose [2'-phospho-cyclic ADP-ribose(3−)]: CHEBI:75970; formula C15H19N5O16P3, charge -3; SMILES Nc1c2ncn3c2nc[n+]1[C@@H]1O[C@H](COP(=O)([O-])OP(=O)([O-])OC[C@H]2O[C@@H]3[C@H](OP(=O)([O-])[O-])[C@@H]2O)[C@@H](O)[C@H]1O
- nicotinate: CHEBI:32544; formula C6H4NO2, charge -1; SMILES O=C([O-])c1cccnc1
Right side:
- NAADP(+) [nicotinate-adenine dinucleotide phosphate(4−)]: CHEBI:75967; formula C21H23N6O18P3, charge -4; SMILES Nc1ncnc2c1ncn2[C@@H]1O[C@H](COP(=O)([O-])OP(=O)([O-])OC[C@H]2O[C@@H]([n+]3cccc(C(=O)[O-])c3)[C@H](O)[C@@H]2O)[C@@H](O)[C@H]1OP(=O)([O-])[O-]
Reaction SMILES (left to right): NC1=[N+]2C=NC3=C1N=CN3[C@@H]1O[C@H](COP(=O)([O-])OP(=O)([O-])OC[C@H]3O[C@@H]2[C@H](O)[C@@H]3O)[C@@H](O)[C@H]1OP(=O)([O-])[O-].O=C([O-])C1=CC=CN=C1>>NC1=NC=NC2=C1N=CN2[C@@H]1O[C@H](COP(=O)([O-])OP(=O)([O-])OC[C@H]2O[C@@H]([N+]3=CC(C(=O)[O-])=CC=C3)[C@H](O)[C@@H]2O)[C@@H](O)[C@H]1OP(=O)([O-])[O-]
Status: approved, chemically balanced.
Cross-references: MetaCyc RXN-13972; KEGG R10632
Comment: RHEA:38607 part of RHEA:38599

Enzymes curated in Swiss-Prot (4 proteins, 4 organisms):
- Aplysia californica (California sea hare): ADP-ribosyl cyclase/cyclic ADP-ribose hydrolase (P29241; physiological direction left-to-right; experimental; PMID:16690024)
- Homo sapiens (Human): CD38, ADP-ribosyl cyclase/cyclic ADP-ribose hydrolase 1 (P28907; physiological direction left-to-right and right-to-left; experimental; PMID:16690024)
- Macaca fascicularis (Crab-eating macaque) (Cynomolgus monkey): CD38, ADP-ribosyl cyclase/cyclic ADP-ribose hydrolase 1 (Q5VAN0; by similarity)
- Oryctolagus cuniculus (Rabbit): CD38, ADP-ribosyl cyclase/cyclic ADP-ribose hydrolase 1 (Q9MZ03; by similarity)

Literature: PMID:16690024, PMID:11829748
